KRTAP10-5: innate immunity interactions
Curated in InnateDB. Organism: Homo sapiens.

ALDH3B1 interacts with KRTAP10-5 (physical association). two hybrid, PMID 25416956
BMP7 interacts with KRTAP10-5 (physical association). two hybrid, PMID 25416956
BYSL interacts with KRTAP10-5 (physical association). two hybrid, PMID 25416956